Organism: Rhodopseudomonas palustris (strain BisB5)

Member: 7-cyano-7-deazaguanine synthase, gene queC (RPD_2751), UniProt Q136L0, EC 6.3.4.20
  7-carboxy-7-carbaguanine + NH4(+) + 2 ATP => 7-cyano-7-carbaguanine + 2 AMP + 2 diphosphate + 2 H(+) [RHEA:27982]
  7-carboxy-7-carbaguanine + ATP + H(+) => 7-carboxyadenylyl-7-carbaguanine + diphosphate [RHEA:85175]
  7-carboxyadenylyl-7-carbaguanine + NH4(+) => 7-amido-7-carbaguanine + AMP + 2 H(+) [RHEA:85179]
  7-amido-7-carbaguanine + ATP => 7-iminomethyladenylyl-7-carbaguanine + diphosphate [RHEA:85183]
  7-iminomethyladenylyl-7-carbaguanine => 7-cyano-7-carbaguanine + AMP + H(+) [RHEA:85187]
  Cofactors: Zn(2+)
  Evidence for the pathway: by sequence model

Pathway: 7-cyano-7-deazaguanine biosynthesis (purine metabolism) in Rhodopseudomonas palustris (strain BisB5).
